Organism: Escherichia coli (strain UTI89 / UPEC)

Member: Probable diguanylate cyclase DgcQ, gene dgcQ (UTI89_C2157), UniProt Q1RAI4, EC 2.7.7.65
  2 GTP = 3',3'-c-di-GMP + 2 diphosphate [RHEA:24898]
  Cofactors: Mg(2+)
  Location: Cell inner membrane; Multi-pass membrane protein
  Function: Catalyzes the synthesis of cyclic-di-GMP (c-di-GMP) via the condensation of 2 GTP molecules (By similarity). Cyclic-di-GMP is a second messenger which controls cell surface-associated traits in bacteria. Involved in the regulation of cellulose production (By similarity).
  Evidence for the pathway: by similarity

Pathway: 3',5'-cyclic di-GMP biosynthesis (purine metabolism) in Escherichia coli (strain UTI89 / UPEC).
